# complement factor I
EC 3.4.21.45
Class: Hydrolases > Acting on peptide bonds (peptidases) > Serine endopeptidases
Also called: complement component C3b inactivator; C3b inactivator; C3b/C4b inactivator; C3bINA; complement C3b/C4b inactivator; complement C4b inactivator; conglutinogen-activating factor C; complement C3b inactivator; factor I; complement C4bi

[Reaction]
  Inactivates complement subcomponents C3b, iC3b and C4b by proteolytic cleavage

[Comment]
  Cleavage of complement subcomponent C3b requires its binding to cofactor factor H or complement receptor CR1; cleavage of iC3b requires complement receptor CR1; cleavage of C4b requires C4b-binding protein. In peptidase family S1 (trypsin family)

[Orthologs]
  complement factor I (CFI, K01333): human CFI

[History]
  EC 3.4.21.45 created 1981

[References]
  Nagasawa S et al. Cleavage of C4b by C3b inactivator: production of a nicked form of C4b, C4b', as an intermediate cleavage product of C4b by C3b inactivator. J Immunol 125:578-82 (1980) PMID:7391570
  Crossley LG. C3b inactivator and beta 1H. Methods Enzymol 80 Pt C:112-24 (1981) PMID:6210825
  Muller-Eberhard HJ. Molecular organization and function of the complement system. Annu Rev Biochem 57:321-47 (1988) PMID:3052276
